Possible Homo sapiens genes, matched automatically to the figure's text: MYBPC3, CCL2, IL1B, COL1A1

Caption: MYBPC3 deficiency activated NF-κB signal pathway, which increased TGF-β1, HIF-1α, and aerobic glycolysis signal, leading to premature myocardial fibrosis in HCM.
Paper: MYBPC3 deficiency in cardiac fibroblasts drives their activation and contributes to fibrosis. Xiaodong Zou, et al. Cell Death Dis. 2022 Nov;13(11):948. PMC9649783, F7
Pathway figure: MYBPC3 deficiency up-regulated NFKB/TGFB1/HIF-1A/aerobic glycolysis signaling cascade in cardiac fibroblasts, contributing to HCM myocardial fibrosis
